A mathematical model
Converted automatically from a diagram. The converter did not recognize some arrows, so a reaction below may stand for an inhibition or another kind of link.


Species
- NADPH: symbol species_0; initial 0; CHEBI:57783
- 17-Hydroxypregnenolone: symbol species_1; initial 0
- 17-beta-HSD: symbol species_2; initial 0; Ensembl ENSG00000130948
- NADH: symbol species_3; initial 0; CHEBI:57945
- P450c17: symbol species_4; initial 0; Ensembl ENSG00000148795
- androst-4-ene-
3,17-dione: symbol species_5; initial 0; CHEBI:16422
- POR: symbol species_6; initial 0; UniProt P16435 POR. Function:"This enzyme is required for electron transfer from NADP to cytochrome P450 in microsomes" [https://www.uniprot.org/uniprot/P16435]
- NADP+: symbol species_7; initial 0; CHEBI:58349
- 5-alpha-reductase
type II deficiency: symbol species_8; initial 0; OMIM:264600. AKA pseudovaginal perineoscrotal hypospadia
- 3-alpha-Hydroxysteroid
dehydrogenase deficiency: symbol species_9; initial 0; OMIM:614279. AKA pseudovaginal perineoscrotal hypospadia
- b78ec: symbol species_10; initial 0
- P450c17: symbol species_11; initial 0; Ensembl ENSG00000148795
- 17-beta-HSD3: symbol species_12; initial 0; Ensembl ENSG00000130948
- Pregnenolone: symbol species_13; initial 0; CHEBI:16581
- P450 oxidoreductase
 deficiency: symbol species_14; initial 0; OMIM:613571. AKA pseudovaginal perineoscrotal hypospadia
- AKR1C4: symbol species_15; initial 0; Ensembl ENSG00000198610
- AKR1C2: symbol species_16; initial 0; UniProt P52895 AKR1C2. Responsible protein found through Rhea (not part of Blau book)
- P450scc: symbol species_17; initial 0; Ensembl ENSG00000140459
- 5-alpha-reductase 1: symbol species_18; initial 0; Ensembl ENSG00000277893
- Cholesterol: symbol species_19; initial 0; CHEBI:16113
- Androstanedione: symbol species_20; initial 0; CHEBI:15994
- 17,20-lyase deficiency: symbol species_21; initial 0; OMIM:202110. AKA pseudovaginal perineoscrotal hypospadia
- RODH: symbol species_22; initial 0; UniProt O14756 HSD17B6
- 17-beta-hydroxysteroid
dehydrogenase deficiency: symbol species_23; initial 0; OMIM:264300. AKA pseudovaginal perineoscrotal hypospadia
- STAR: symbol species_24; initial 0; Ensembl ENSG00000147465
- Androstenedione: symbol species_25; initial 0; CHEBI:16422
- d8e2b: symbol species_26; initial 0
- P450c17: symbol species_27; initial 0; Ensembl ENSG00000148795
- POR: symbol species_28; initial 0; UniProt P16435 POR
- P450c17: symbol species_29; initial 0; Ensembl ENSG00000148795
- P450c17: symbol species_30; initial 0; UniProt P05093 CYP17A1. Function:"Conversion of pregnenolone and progesterone to their 17-alpha-hydroxylated products and subsequently to dehydroepiandrosterone (DHEA) and androstenedione. Catalyzes both the 17-alpha-hydroxylation and the 17,20-lyase reaction. Involved in sexual development during fetal life and at puberty" [https://www.uniprot.org/uniprot/P05093]
- NAD+: symbol species_31; initial 0; CHEBI:57540
- 5-alpha-reductase 2: symbol species_32; initial 0; UniProt P31213 SRD5A2
- Dihydrotestosterone (DHT): symbol species_33; initial 0; CHEBI:16330
- Androstanediol: symbol species_34; initial 0; CHEBI:27727
- 46,XY sex reversal 8: symbol species_35; initial 0; OMIM:614279. AKA pseudovaginal perineoscrotal hypospadia
- 3-beta-HSD: symbol species_36; initial 0; Ensembl ENSG00000203859
- Testosterone: symbol species_37; initial 0; CHEBI:17347
- 17-Hydroxyallopregnanolone: symbol species_38; initial 0; CHEBI:11909
- 17-hydroxydihydroprogesterone: symbol species_39; initial 0; CHEBI:36723
- 3 HSD: symbol species_40; initial 0; UniProt P26439 HSD3B2. Aka HSD3B2; 3 beta-hydroxysteroid dehydrogenase type II
- 17-beta-hydroxysteroid
dehydrogenase deficiency: symbol species_41; initial 0; OMIM:264300
- DHEA: symbol species_42; initial 0; CHEBI:28689
- db883: symbol species_43; initial 0
- P450c17: symbol species_44; initial 0; Ensembl ENSG00000148795
- 17-Hydroxyprogesterone: symbol species_45; initial 0; HMDB HMDB0000374
- c7e2a: symbol species_46; initial 0
- Cytb5: symbol species_47; initial 0; UniProt P00167 CYB5A
- Progesterone: symbol species_48; initial 0; CHEBI:17026
- Androsterone: symbol species_49; initial 0; CHEBI:16032
- AKR1C2/4: symbol species_50; initial 0; Ensembl ENSG00000151632

Reactions
1. id90bf9399 (biochemical reaction): Testosterone => Dihydrotestosterone (DHT) + 5-alpha-reductase
type II deficiency
   catalyst: 5-alpha-reductase 2
   rhea 50822, PMID 2339109, PMID 26855069, PMID 10898110
2. fa417: P450c17 (species_4) => P450c17 (species_27)
   catalyst: POR (species_6)
   rhea 24041, PMID 19661994
3. id437665bf (biochemical reaction): Progesterone => androst-4-ene-
3,17-dione
   catalyst: P450c17 (species_30)
   rhea 14754
4. id4389ef0a (biochemical reaction): Androsterone + NADP+ => Androstanedione + NADPH + 3-alpha-Hydroxysteroid
dehydrogenase deficiency
   catalyst: AKR1C2
   rhea 20378, PMID 10998348
5. id9f8485dd (biochemical reaction): Progesterone => 17-Hydroxyprogesterone
   catalyst: P450c17 (species_30)
   rhea 46309, PMID 26668369, PMID 14640697, PMID 21586563, PMID 9452426
6. iddad61340 (biochemical reaction): 17-Hydroxypregnenolone => DHEA
   catalyst: c7e2a
   rhea 50245, PMID 26976652, PMID 26668369, PMID 26587646, PMID 27339894
7. ebb63 (catalysis): P450c17 (species_44) => 17,20-lyase deficiency
8. ide5c0716e (biochemical reaction): Androsterone => Androstanediol + 17-beta-hydroxysteroid
dehydrogenase deficiency (species_23)
   catalyst: 17-beta-HSD
   **No Rhea available
9. idd7e06f70 (biochemical reaction): Androsterone + NAD+ => Androstanedione + NADH + 3-alpha-Hydroxysteroid
dehydrogenase deficiency
   catalyst: AKR1C2
   rhea 20382, PMID 11294878, PMID 11360992, PMID 10998348
10. c9d1a: P450c17 (species_4) => P450c17 (species_11)
   catalyst: POR (species_6)
   rhea 24041, PMID 19661994
11. d1eb5: P450c17 (species_4) => P450c17 (species_29)
   catalyst: POR (species_6)
   rhea 24041, PMID 19661994
12. id2cb445a7 (biochemical reaction): 17-Hydroxyallopregnanolone => Androsterone
   catalyst: d8e2b
   **No Rhea available
13. id34610595 (biochemical reaction): 17-Hydroxyprogesterone => Androstenedione
   catalyst: P450c17 (species_27)
   rhea 14754, PMID 18707589, PMID 26668369, PMID 17386955
14. idea4bf73d (biochemical reaction): 17-Hydroxyprogesterone => 17-hydroxydihydroprogesterone
   catalyst: 5-alpha-reductase 1
   **No Rhea available
15. id72640af (biochemical reaction): 17-hydroxydihydroprogesterone => 17-Hydroxyallopregnanolone + 46,XY sex reversal 8
   catalyst: AKR1C2/4
   **No Rhea available
16. a2369: P450c17 (species_4) => P450c17 (species_30)
   catalyst: POR (species_6)
   rhea 24041, PMID 19661994
17. idd7b10afc (biochemical reaction): DHEA => Androstenedione
   catalyst: 3-beta-HSD
18. e3ade (catalysis): d8e2b => P450 oxidoreductase
 deficiency
19. id5d535044 (biochemical reaction): Pregnenolone => Progesterone
   catalyst: 3 HSD
   rhea 24077
20. id96a6c5d4: P450c17 (species_4) => P450c17 (species_11)
   catalyst: POR (species_6)
   rhea 24041, PMID 19661994
21. id4aee0e2a (biochemical reaction): Androstanediol => Dihydrotestosterone (DHT)
   catalyst: b78ec
22. id7a4e6b0d (biochemical reaction): Androstanedione + NADP+ => Dihydrotestosterone (DHT) + NADPH
   rhea 42121, PMID 16216911, PMID 10998348, PMID 25577493
23. id63351752: 17-Hydroxyprogesterone => Androstenedione
   catalyst: P450c17 (species_11)
24. id6971a570 (biochemical reaction): 17-Hydroxypregnenolone => 17-Hydroxyprogesterone
   catalyst: 3-beta-HSD
   rhea 24077
   Specific Rhea for this reaction is not available at the moment; added Rhea for compounds classes reaction
25. ideb99453a (biochemical reaction): Pregnenolone => 17-Hydroxypregnenolone
   catalyst: P450c17 (species_11)
   rhea 50237, PMID 26668369, PMID 19661994, PMID 9452426, PMID 11329262
26. ide98cb2fa (biochemical reaction): Cholesterol => Pregnenolone
   catalyst: db883
   rhea 35740, PMID 21159775, PMID 1238395, PMID 21636783, PMID 7217084
27. id9fb20bd4 (biochemical reaction): Androstenedione => Androstanedione
   rhea 50817, PMID 26855069
28. id5d10d187 (biochemical reaction): Androstanedione + NAD+ => Dihydrotestosterone (DHT) + NADH
   rhea 41993, PMID 12917011, PMID 11294878
29. id8edc92cf (biochemical reaction): Androstenedione => Testosterone + 17-beta-hydroxysteroid
dehydrogenase deficiency (species_41)
   catalyst: 17-beta-HSD3
   rhea 14983, PMID 16216911, PMID 10998348, PMID 25577493

This is WP4524 (SBML model, repository BiGCAT-UM/imd-pathway-curation).

Publication: PMID 21802064

The development of sexual organs in humans is still not completely understood at the molecular level, controlled through the chromosomal difference between men and women. Steroids related to sexual development can have a temporary or permanent effects. Androgens are the leading compounds differentiating between (among other sexual organs) the internal and external genitalia of men. Next to the classical pathway of androgen synthesis (see [https://www.wikipathways.org/index.php/Pathway:WP4523]), alternative pathways are known, which make use of either selective expression patterns of isoenzymes or alternate enzymes. As an alternative, a socalled 'backdoor pathway', which can create dihydrotestosterone (DHT), skipping testosterone. Several enzymes between the classical and backdoor pathway are shared, however the later one utilises one unique enzyme, 3-alpha hydroxysteroid dehydrogenase 3 (gene: AKR1C2). Even though the relevance of this backdoor pathway for humans is not completely clear yet, mutations in the human AKR1C2 gene can lead to disordered sexual differentiation. This finding would indicate that both the classical and the alternative pathway are needed for normal development of male genitalia in humans. For more information on androgens, see Hiort (2013 [https://www.ncbi.nlm.nih.gov/pubmed/23800242]), and for more information on the disease linked to this pathway, please visit Chapter 37 of the book of Blau (ISBN 3642403360 (978-3642403361)).
[MODIFICATION:c9d1a] Invalid interaction type. [MODIFICATION:a2369] Invalid interaction type. [MODIFICATION:d1eb5] Invalid interaction type. [MODIFICATION:id96a6c5d4] Invalid interaction type. [MODIFICATION:fa417] Invalid interaction type. [ARROW:d34f8] Invalid interaction type "ARROW" as an output from reaction. [ARROW:e63c0] Invalid interaction type "ARROW" as an output from reaction. [ARROW:f8d41] Invalid interaction type "ARROW" as an output from reaction. [ARROW:c7e5d] Invalid interaction type "ARROW" as an output from reaction. [ARROW:f280b] Invalid interaction type "ARROW" as an output from reaction. [ARROW:c87ba] Invalid interaction type "ARROW" as an output from reaction. [Label:bcab5] Label cannot be part of reaction. Tranforming to Unknown [Label:f4b12] Label cannot be part of reaction. Tranforming to Unknown [Label:c1370] Label cannot be part of reaction. Tranforming to Unknown [Label:ae7cc] Label cannot be part of reaction. Tranforming to Unknown [Label:ce7a5] Label cannot be part of reaction. Tranforming to Unknown [Label:b5e89] Label cannot be part of reaction. Tranforming to Unknown [Label:db130] Label cannot be part of reaction. Tranforming to Unknown [-:-] Miriam data (PUBMED: 26668369) for iddad61340 already exists. Ignoring... [-:-] Miriam data (PUBMED: 26587646) for iddad61340 already exists. Ignoring... [PositiveInfluenceReaction:a2369] Reaction should contain only one reactant and one product. [PositiveInfluenceReaction:d1eb5] Reaction should contain only one reactant and one product. [PositiveInfluenceReaction:id96a6c5d4] Reaction should contain only one reactant and one product. [-:-] Miriam data (PUBMED: 26668369) for id9f8485dd already exists. Ignoring... [-:-] Miriam data (PUBMED: 10998348) for id8edc92cf already exists. Ignoring... [-:-] Miriam data (PUBMED: 25577493) for id8edc92cf already exists. Ignoring... [-:-] Miriam data (PUBMED: 2339109) for id90bf9399 already exists. Ignoring... [PositiveInfluenceReaction:c9d1a] Reaction should contain only one reactant and one product. [-:-] Miriam data (PUBMED: 26668369) for id34610595 already exists. Ignoring... [-:-] Miriam data (PUBMED: 26668369) for ideb99453a already exists. Ignoring... [PositiveInfluenceReaction:fa417] Reaction should contain only one reactant and one product. [-:-] Miriam data (PUBMED: 10998348) for id4389ef0a already exists. Ignoring... [-:-] Miriam data (PUBMED: 10998348) for id4389ef0a already exists. Ignoring... [UnknownPositiveInfluenceReaction:id63351752] Reaction should contain only one reactant and one product. [Complex:e7608] Empty element is invalid [Complex:d4be6] Empty element is invalid [BiopaxReference:dff] Publication type is not supported.